(2S,2'S)-2,2'-bis(3-hydroxy-3-methylbutyl)-3,4,3',4'-tetradehydro-1,2,1',2'-tetrahydro-y,y-carotene-1,1'-diol (cpd33059) in ModelSEED biochemistry

formula C50H76O4, charge 0, mass 741.148; SMILES CC(/C=C/C=C(C)/C=C/C=C(C)/C=C/[C@H](CCC(C)(C)O)C(C)(C)O)=C\C=C\C=C(C)\C=C\C=C(C)\C=C\C=C(C)\C=C\[C@H](CCC(C)(C)O)C(C)(C)O; InChIKey UVCQMCCIAHQDAF-RNTVPSGKSA-N

Synonyms: (2S,2'S)-2,2'-bis(3-hydroxy-3-methylbutyl)-3,4,3',4'-tetradehydro-1,2,1',2'-tetrahydro-gamma,gamma-carotene-1,1'-diol; (5S,,6E,8E,10E,12E,14E,16E,18E,20E,22E,24E,26E,28E,30E,32S)-5,32-bis(2-hydroxypropan-2-yl)-2,8,12,16,21,25,29,35-octamethylhexatriaconta-6,8,10,12,14,16,18,20,22,24,26,28,30-tridecaene-2,35-diol; bacterioruberin

MetaCyc CPD-18004; ChEBI 49388

Consumed in:
- (2S,2'S)-2,2'-bis(3-hydroxy-3-methylbutyl)-3,4,3',4'-tetradehydro-1,2,1',2'-tetrahydro-y,y-carotene-1,1'-diol <=> H2O + monoanhydrobacterioruberin (rxn40691)
- (2S,2'S)-2,2'-bis(3-hydroxy-3-methylbutyl)-3,4,3',4'-tetradehydro-1,2,1',2'-tetrahydro-y,y-carotene-1,1'-diol <=> 2 H2O + 2,2'-bis-(3-methylbut-2-enyl)-3,4,3',4'-tetradehydro-1,2,1',2'-tetrahydro-psi,psi-carotene-1,1-diol (rxn47509, EC 4.2.1.161)